Candidate Homo sapiens genes, from OCR of the figure and alias matching: WG, SCRIB, VPS25, TSG101

Caption: Non-cell-autonomous overgrowth. Examples of different types of non-cell-autonomous overgrowth. Mutant cells are in pink, wild-type cells are in blue, hemocytes are in grey, and the basement membrane (basal lamina) is in purple. (a) Cell polarity or endocytosis mutant cells are induced by JNK signalling to undergo cell death and induce non-cell-autonomous overgrowth of the surrounding wild-type cells. In vps25 or tsg101 (ept) endocytic mutants, which also show apicobasal cell polarity defects, ectopic activation of Notch signalling leads to the expression and secretion of the Dome-Jak-Stat pathway ligand, Upd, which promotes non-cell-autonomous proliferation and overgrowth of surrounding tissue. In scrib mutant cells, elevated JNK signalling, and impaired Hippo signalling, leads to transcriptional upregulation of Upd, which activates Dom-Jak-Stat signalling in the surrounding wild-type cells, thereby inducing their proliferation. (b) Undead cells, where apoptosis is initiated, but effector caspase activity is blocked, emit morphogens (such as Wg, Dpp, and Hh) that promote proliferation of their wild-type epithelial neighbours, thereby leading to non-cell-autonomous overgrowth. (c) Mitochondrial mutants expressing RasV12 lead to non-cell-autonomous overgrowth. The mitochondrial impairment results in the production of ROS, which induces JNK activation, which, in turn, results in Hippo pathway impairment, leading to expression of the Yki targets, Upd and Wg. Upd elevates Jak/Stat signalling and Wg induces Wg pathway signalling in the surrounding wild-type cells to promote their overgrowth.
Paper: Modelling Cooperative Tumorigenesis in Drosophila. Helena E. Richardson, et al. Biomed Res Int. 2018;2018:4258387. PMC5859872, F3
Pathway figure: Non-cell-autonomous overgrowth
